Organism: Staphylococcus aureus (strain N315)

Member: 1,4-dihydroxy-2-naphthoyl-CoA synthase, gene menB (SA0898), UniProt Q7A6A9, EC 4.1.3.36
  2-succinylbenzoyl-CoA + H(+) = 1,4-dihydroxy-2-naphthoyl-CoA + H2O [RHEA:26562]
  Cofactors: hydrogencarbonate
  Evidence for the pathway: by sequence model
Member: 2-succinyl-5-enolpyruvyl-6-hydroxy-3-cyclohexene-1-carboxylate synthase, gene menD (SA0896), UniProt Q7A6B1, EC 2.2.1.9
  isochorismate + 2-oxoglutarate + H(+) = 5-enolpyruvoyl-6-hydroxy-2-succinyl-cyclohex-3-ene-1-carboxylate + CO2 [RHEA:25593]
  Cofactors: Mg(2+), Mn(2+), thiamine diphosphate
  Function: Catalyzes the thiamine diphosphate-dependent decarboxylation of 2-oxoglutarate and the subsequent addition of the resulting succinic semialdehyde-thiamine pyrophosphate anion to isochorismate to yield 2-succinyl-5-enolpyruvyl-6-hydroxy-3-cyclohexene-1-carboxylate (SEPHCHC).
  Evidence for the pathway: by sequence model
Member: 2-succinylbenzoate--CoA ligase, gene menE (SA1615), UniProt P63526, EC 6.2.1.26
  2-succinylbenzoate + ATP + CoA = 2-succinylbenzoyl-CoA + AMP + diphosphate [RHEA:17009]
  Function: Converts 2-succinylbenzoate (OSB) to 2-succinylbenzoyl-CoA (OSB-CoA).
  Evidence for the pathway: by sequence model

Sub-pathway: menaquinol from 1,4-dihydroxy-2-naphthoate
Step 2 of 2: Demethylmenaquinone methyltransferase, gene menG (SA1303), UniProt P67062, EC 2.1.1.163
  a 2-demethylmenaquinol + S-adenosyl-L-methionine = a menaquinol + S-adenosyl-L-homocysteine + H(+) [RHEA:42640]
  Evidence for the pathway: by sequence model

Pathway: menaquinone biosynthesis (quinol/quinone metabolism) in Staphylococcus aureus (strain N315).
